# Acetaminophen Metabolism Pathway (SMP0000640, PW000616)

Organism: Homo sapiens
Category: Metabolite Pathway / Drug Metabolism

## Summary
Acetaminophen (APAP) is metabolized primarily in the liver. Glucuronidation is the main route, accounting for 45-55% of APAP metabolism, and is mediatied by UGT1A1, UGT1A6, UGT1A9, UGT2B15 in the liver and UGT1A10 in the gut. APAP can also by metabolized via sulfation, accounting for 30-35% of the metabolism. In the liver, this step is catalyzed by the sulfotransferases SULT1A1, SULT1A3, SULT1A4, SULT1E1 and SULT2A1. Moreover, APAP can also be activated to form the toxic N-acetyl-p-benzoquinone imine (NAPQI) under the mediation of CYP3A4, CYP2E1, CYP2D6 CYP1A2, CYP2E1 and CYP2A6.

## Steps
1. Phosphoadenosine phosphosulfate + Acetaminophen => Adenosine 3',5'-diphosphate + Paracetamol sulfate; catalyst: Bile salt sulfotransferase (SULT2A1), Estrogen sulfotransferase (SULT1E1), Sulfotransferase 1A3/1A4 (SULT1A3), Sulfotransferase 1A1 (SULT1A1); EC 2.8.2.1; in Cytoplasm
2. Paracetamol sulfate [Liver, Cytoplasm] + Water [Liver, Cytoplasm] + Adenosine triphosphate [Liver, Cytoplasm] => Paracetamol sulfate [Extracellular Space] + Phosphate [Liver, Cytoplasm] + Adenosine diphosphate [Liver, Cytoplasm]; catalyst: ATP-binding cassette sub-family G member 2 (ABCG2) in Cell Membrane
3. Paracetamol sulfate [Cytoplasm] + Water [Cytoplasm] + Adenosine triphosphate [Cytoplasm] => Paracetamol sulfate [Extracellular Space] + Phosphate [Cytoplasm] + Adenosine diphosphate [Cytoplasm]; catalyst: Multidrug resistance protein 1 (ABCB1) in Cell Membrane; EC 3.6.3.44
4. Uridine diphosphate glucuronic acid + Acetaminophen => Acetaminophen glucuronide + Uridine 5'-diphosphate; catalyst: UDP-glucuronosyltransferase 1-9 (UGT1A9), UDP-glucuronosyltransferase 1-6 (UGT1A6), UDP-glucuronosyltransferase 1-1 (SDF2L1, PDIA6, HSP90B1, PDIA4, DNAJB11, UGT1A1, HSPA5, HYOU1, PDIA2, PPIB, ERP29), UDP-glucuronosyltransferase 2B15 (UGT2B15); EC 2.4.1.17; in Endoplasmic Reticulum Membrane
5. Acetaminophen glucuronide [Liver, Cytoplasm] + Water [Liver, Cytoplasm] + Adenosine triphosphate [Liver, Cytoplasm] => Acetaminophen glucuronide [Extracellular Space] + Phosphate [Liver, Cytoplasm] + Adenosine diphosphate [Liver, Cytoplasm]; catalyst: ATP-binding cassette sub-family G member 2 (ABCG2) in Cell Membrane
6. Acetaminophen glucuronide [Liver, Cytoplasm] + Water [Liver, Cytoplasm] + Adenosine triphosphate [Liver, Cytoplasm] => Acetaminophen glucuronide [Extracellular Space] + Phosphate [Liver, Cytoplasm] + Adenosine diphosphate [Liver, Cytoplasm]; catalyst: Multidrug resistance protein 1 (ABCB1) in Cell Membrane; EC 3.6.3.44
7. NAD + Acetaminophen => NADH + NAPQI; catalyst: Cytochrome P450 2D6 (CYP2D6), Cytochrome P450 1A2 (CYP1A2), Cytochrome P450 2A6 (CYP2A6), Cytochrome P450 3A4 (CYP3A4), Cytochrome P450 2E1 (CYP2E1); in Endoplasmic Reticulum Membrane
8. NAPQI + Glutathione => Water + Acetaminophen cystein; catalyst: Glutathione S-transferase theta-1 (GSTT1), Glutathione S-transferase P (GSTP1); EC 2.5.1.18; in Cytoplasm
9. Acetaminophen cystein [Liver, Cytoplasm] + Water [Liver, Cytoplasm] + Adenosine triphosphate [Liver, Cytoplasm] => Acetaminophen cystein [Extracellular Space] + Phosphate [Liver, Cytoplasm] + Adenosine diphosphate [Liver, Cytoplasm]; catalyst: Multidrug resistance-associated protein 5 (ABCC5) in Cell Membrane
10. Acetaminophen cystein [Liver, Cytoplasm] + Water [Liver, Cytoplasm] + Adenosine triphosphate [Liver, Cytoplasm] => Acetaminophen cystein [Extracellular Space] + Phosphate [Liver, Cytoplasm] + Adenosine diphosphate [Liver, Cytoplasm]; catalyst: Multidrug resistance-associated protein 4 (ABCC4) in Cell Membrane
11. Acetaminophen cystein [Liver, Cytoplasm] + Water [Liver, Cytoplasm] + Adenosine triphosphate [Liver, Cytoplasm] => Acetaminophen cystein [Extracellular Space] + Phosphate [Liver, Cytoplasm] + Adenosine diphosphate [Liver, Cytoplasm]; catalyst: Multidrug resistance-associated protein 1 (ABCC1) in Cell Membrane

## Proteins
Cytochrome P450 2D6 (CYP2D6, P10635); Cytochrome P450 2E1 (CYP2E1, P05181); Cytochrome P450 1A2 (CYP1A2, P05177); Cytochrome P450 3A4 (CYP3A4, P08684); Cytochrome P450 2A6 (CYP2A6, P11509); Sulfotransferase 1A3/1A4 (SULT1A3, P50224); UDP-glucuronosyltransferase 2B15 (UGT2B15, P54855); UDP-glucuronosyltransferase 1-9 (UGT1A9, O60656); UDP-glucuronosyltransferase 1-1 (UGT1A1, P22309); Bile salt sulfotransferase (SULT2A1, Q06520); UDP-glucuronosyltransferase 1-6 (UGT1A6, P19224); DnaJ homolog subfamily B member 11 (DNAJB11, Q9UBS4); HSP90B1 protein (HSP90B1, Q96GW1); Stromal cell-derived factor 2-like protein 1 (SDF2L1, Q9HCN8); Endoplasmic reticulum resident protein 29 (ERP29, P30040); Protein disulfide-isomerase A4 (PDIA4, P13667); Protein disulfide-isomerase A6 (PDIA6, Q15084); Peptidyl-prolyl cis-trans isomerase B (PPIB, P23284); HYOU1 protein (HYOU1, Q6IN67); Protein disulfide-isomerase A2 (PDIA2, Q13087); 78 kDa glucose-regulated protein (HSPA5, P11021); Multidrug resistance-associated protein 5 (ABCC5, O15440); Multidrug resistance-associated protein 4 (ABCC4, O15439); ATP-binding cassette sub-family G member 2 (ABCG2, Q9UNQ0); Estrogen sulfotransferase (SULT1E1, P49888); Sulfotransferase 1A1 (SULT1A1, P50225); Multidrug resistance-associated protein 1 (ABCC1, P33527); Multidrug resistance protein 1 (ABCB1, P08183); Glutathione S-transferase P (GSTP1, P09211); Glutathione S-transferase theta-1 (GSTT1, P30711)

## Metabolites
Acetaminophen; Acetaminophen cystein; Acetaminophen glucuronide; Adenosine 3',5'-diphosphate; Adenosine diphosphate; Adenosine triphosphate; Glutathione; NAD; NADH; NAPQI; Paracetamol sulfate; Phosphate; Phosphoadenosine phosphosulfate; Uridine 5'-diphosphate; Uridine diphosphate glucuronic acid; Water

## References
PMID 11215692, PMID 18232020, PMID 8494539, PMID 11714888, PMID 21666065, PMID 15781124, PMID 16517757, PMID 12439736, PMID 6573904, PMID 19219744, PMID 11866476, PMID 9058590, PMID 9918138, PMID 3782137, PMID 2575218, PMID 3755823, PMID 3462722, PMID 2574001, PMID 15768052, PMID 21289075, PMID 11181494, PMID 3460094, PMID 3267210, PMID 9409631